dlx3b (ZFIN:ZDB-GENE-980526-280)
Organism: Danio rerio
Type: Gene Ontology causal activity model

Annotated activities:
- dlx3b acts causally upstream of or within endocrine system development [genetic interaction: PMID 15728669]
- dlx3b acts causally upstream of or within lens fiber cell differentiation [genetic interaction: PMID 15728669]
- dlx3b acts causally upstream of or within otic vesicle formation [mutant phenotype: PMID 15188428]
- dlx3b acts causally upstream of or within otic vesicle development [mutant phenotype: PMID 12070088]
- dlx3b acts causally upstream of or within inner ear receptor cell development [genetic interaction: PMID 28751305]
- dlx3b acts causally upstream of or within auditory receptor cell fate specification [genetic interaction: PMID 23571216]
- dlx3b acts causally upstream of or within otic vesicle morphogenesis [genetic interaction: PMID 28751305]
- dlx3b acts causally upstream of or within olfactory placode formation [genetic interaction: PMID 12070088]
- dlx3b acts causally upstream of or within otolith development [mutant phenotype: PMID 30186115]
- dlx3b acts causally upstream of or within trigeminal nerve development [genetic interaction: PMID 15581883]
- dlx3b acts causally upstream of or within cartilage development [genetic interaction: PMID 16678149]
- dlx3b acts causally upstream of or within neuron development [genetic interaction: PMID 15581883]
- dlx3b acts causally upstream of or within otic placode formation [genetic interaction: PMID 12668634]
- dlx3b acts causally upstream of or within olfactory placode development [mutant phenotype: PMID 12070088]
- dlx3b acts causally upstream of or within embryonic viscerocranium morphogenesis [genetic interaction: PMID 20573696]
- dlx3b acts causally upstream of or within camera-type eye development [genetic interaction: PMID 15728669]
- dlx3b has sequence-specific DNA binding; input bambib [physical interaction: PMID 24089471]